Flavonoids metabolic pathway in tepals of Chinese narcissus and gene expression changes during tepal pigmentation process
Structure of Pigment Metabolic Pathways and Their Contributions to White Tepal Color Formation of Chinese Narcissus tazetta var. chinensis cv Jinzhanyintai. Yujun Ren, et al. Int J Mol Sci. 2017 Sep;18(9):1923. PMC5618572, F5

Flavonoids metabolic pathway in tepals of Chinese narcissus and gene expression changes during tepal pigmentation process. The pathway is divided into five sub-pathways based on the functions of unigenes. The additive expression changes of unigenes at different tepal pigmentation stages (T2, T3, T4 and T5) are shown by color grids based on RPKM value. The presumed critical genes C4H, CHS, ANS, and FLS in the pathway are marked with blue color. Black filled arrows indicate the substance metabolism directions; red filled arrows indicate the main flux (from naringenin to rutin) of flavonoids metabolic pathway in tepals. Enzymes marked with sunlight indicate their catalytic activities can be influenced by light.
